Zfp157 (MGI:MGI:1919404)
GO-CAM causal activity model. Organism: Mus musculus.

Annotated activities:
- Zfp157 acts causally upstream of or within regulation of cell fate commitment [PMID 22588720]
- Zfp157 acts causally upstream of or within lung alveolus development [PMID 22588720]
- Zfp157 acts causally upstream of or within mammary gland morphogenesis [PMID 22588720]